Relations of Homo sapiens RAB35 in Comparative Toxicogenomics Database, through Pathway Commons
This database curates links between chemicals and genes. Its gene-to-gene pairs are inferred by rule, often only because both genes are linked to the same chemical, so the cited papers may not show a direct effect.

RAB35 is affected by Bisphenol B [PMID 34186270]; CGP 52608 [PMID 28238834]; Copper [PMID 31162603]; FR900359 [PMID 37730182]; aflatoxin B1 [PMID 30157460]; all-trans-retinoic acid [PMID 15498508]; aristolochic acid A [PMID 33212167]; benzo[a]pyrene diol epoxide I [PMID 19150397]; benzo[e]pyrene [PMID 30157460]; bisphenol A [PMID 34186270]; bisphenol F [PMID 34186270]; chelator [PMID 31162603]; copper(II) sulfate [PMID 19549813]; doxorubicin [PMID 29803840]; ivermectin [PMID 32959892]; methapyrilene [PMID 30157460]; paracetamol [PMID 22230336]; silicon dioxide [PMID 25895662]; sunitinib [PMID 31533062]; tamibarotene [PMID 15498508]; urethane [PMID 28818685]; valproic acid [PMID 23179753, 25979313]; zoledronic acid [PMID 28871336].
RAB35 is in a complex with RORA.